Reaction: Mg-13(1)-oxoprotoporphyrin 13-monomethyl ester (MNXM1352) + O2 (MNXM735438) + NADPH (MNXM738702) = Divinylprotochlorophyllide a (MNXM147096) + NADP(+) (MNXM5) + 2 H2O (WATER)
Not balanced or not checked.
Compounds:
- Mg-13(1)-oxoprotoporphyrin 13-monomethyl ester (MNXM1352; chebi:60490), C35H31MgN4O5, charge -1, SMILES C=CC1=C(C)C2=CC3=[N+]4C(=CC5=C(C(=O)CC(=O)OC)C(C)=C6C=C7C(C=C)=C(C)C8=[N+]7[Mg-2]4(N2C1=C8)N65)C(CCC(=O)[O-])=C3C
- O2 (MNXM735438; chebi:15379), O2, charge 0, SMILES O=O
- NADPH (MNXM738702; chebi:57783), C21H26N7O17P3, charge -4, SMILES NC(=O)C1=CN([C@@H]2O[C@H](COP(=O)([O-])OP(=O)([O-])OC[C@H]3O[C@@H](N4C=NC5=C4N=CN=C5N)[C@H](OP(=O)([O-])[O-])[C@@H]3O)[C@@H](O)[C@H]2O)C=CC1
- Divinylprotochlorophyllide a (MNXM147096; biggM:dvpchlda)
- NADP(+) (MNXM5; chebi:58349), C21H25N7O17P3, charge -3, SMILES NC(=O)C1=CC=C[N+]([C@@H]2O[C@H](COP(=O)([O-])OP(=O)([O-])OC[C@H]3O[C@@H](N4C=NC5=C4N=CN=C5N)[C@H](OP(=O)([O-])[O-])[C@@H]3O)[C@@H](O)[C@H]2O)=C1
- H2O (WATER; mnx:WATER), H2O, charge 0, SMILES [H]O[H]

The same reaction in each source database:
- BiGG: Divinylprotochlorophyllide a + 2 H2O H2O + Nicotinamide adenine dinucleotide phosphate = Nicotinamide adenine dinucleotide phosphate - reduced + O2 O2 + 13(1)-Oxo-magnesium-protoporphyrin IX 13-monomethyl ester
- BiGG: 2 H2O H2O + Nicotinamide adenine dinucleotide phosphate + Divinylprotochlorophyllide a = H+ + Nicotinamide adenine dinucleotide phosphate - reduced + O2 O2 + 13(1)-Oxo-magnesium-protoporphyrin IX 13-monomethyl ester

Names: Mg-protoporphyrin IX monomethyl ester (oxidative) cyclase III; Magnesium-protoporphyrin-IX 13-monomethyl ester NADPH oxygen oxidoreductase (hydroxylating)

Source identifiers: BiGG MPMECY3, BiGG MPOMOR_1
MetaNetX MNXR138638
